Gastrin-CCKBR–Gα12/13–RhoA–ROCK signaling in pancreatic cancer
Gastrin stimulates pancreatic cancer cell directional migration by activating the Gα12/13–RhoA–ROCK signaling pathway. Ganggang Mu, et al. Exp Mol Med. 2018 May;50(5):59. PMC5938061, Fig. 7

Schematic model depicting the role of gastrin-CCKBR–Gα12/13–RhoA–ROCK signaling in pancreatic cancer progression

Text mining of the figure suggests these Homo sapiens genes: CCKBR, CA1, FAS
